Organism: Dictyostelium discoideum
Source: iPTMnet
Note: the organism is that of the substrates

Substrates (phosphorylation sites) (2):
- pakA (PAKA subfamily protein kinase): T585 (UniProt); PMID 11389841
- scaA: S359 (UniProt); PMID 20493808

Enzyme: PKB
